aeruginosin 98-b (cpd22654) in ModelSEED biochemistry

formula C29H46N6O9S, charge 0, mass 654.0; SMILES CC[C@@H](C)[C@@H](NC(=O)[C@H](O)Cc1ccc(O)cc1)C(=O)N1[C@H](C(=O)NCCCC[NH+]=C(N)N)C[C@@H]2CC[C@@H](OS(=O)(=O)[O-])C[C@@H]21; InChIKey WZVRXEOKWMIDDV-HTKJFTDNSA-N

MetaCyc CPD-10378

Formed in:
- H2O [inside] + ATP [inside] + aeruginosin 98-b [outside] => ADP [inside] + Phosphate [inside] + H+ [inside] + aeruginosin 98-b [inside] (rxn18601, EC 3.6.3.23)